OR5H2 (olfactory receptor, family 5, subfamily H, member 2)
Signalling relations curated in SPIKE. Organism: Homo sapiens.

- Member of: Olfactory receptors-F5 (family)